6beta-hydroxytestosterone (Homo sapiens): relations recorded in Comparative Toxicogenomics Database

6beta-hydroxytestosterone is produced from testosterone [PMID 2722762, 9644715, 11160876, 15548719, 15579107].